Pathway figure: PTEN dephosphorylates AKT to prevent the expression of GLUT1 on plasmamembrane and to limit glucose consumption in cancer cells
Paper: PTEN dephosphorylates AKT to prevent the expression of GLUT1 on plasmamembrane and to limit glucose consumption in cancer cells. Suratchanee Phadngam, et al. Oncotarget. 2016 Dec 20;7(51):84999-85020. PMC5356715, F12

Caption: Insulin and Growth Factors can trigger the phosphorylation of AKT via activation of the PI3KC1 pathway that provides the needed PIP3. Active AKT can then promote the translocation of GLUT1 onto the plasmamembrane to effect the uptake of glucose. PTEN can switch off the AKT pathway by dephosphorylating PIP3, through its lipid-phosphatase activity, and by directly interacting and dephosphorylating AKT at the Thr308 position, through its protein-phosphatase activity. The latter is transiently inhibited in the presence of GFs, and possibly of Insulin as well.
